MNXR97534: Dimethyl sulfide transport via diffusion (extracellular to periplasm)

Reaction: dimethyl sulfide (MNXM444) [side 1] = dimethyl sulfide (MNXM444) [side 2]
Mass and charge balanced. Transport between compartments.
Compounds:
- dimethyl sulfide (MNXM444; chebi:17437), C2H6S, charge 0, SMILES CSC

The same reaction in each source database:
- BiGG DMSt: Dimethyl sulfide [cytosol] = Dimethyl sulfide [extracellular]
- BiGG DMStex (Dimethyl sulfide transport via diffusion (extracellular to periplasm)): Dimethyl sulfide [periplasm] = Dimethyl sulfide [extracellular]
- BiGG EX_dms_e (Dimethyl sulfide exchange): Dimethyl sulfide [model boundary] = Dimethyl sulfide [extracellular]
- ModelSEED rxn08359 (Dimethyl sulfide transport via diffusion (extracellular to periplasm); DMStex; Dimethyl sulfide Transport; Dimethyl sulfide transport via diffusion): Methyl sulfide [inside] = Methyl sulfide [outside]
- ModelSEED rxn10500 (Dimethyl sulfide Transport; DMSt; Dimethyl sulfide transport via diffusion): Methyl sulfide [outside] = Methyl sulfide [inside]
- VMH DMStex: Dimethyl sulfide [extracellular] => Dimethyl sulfide [periplasm]
